SynGO synapse annotation of Gabrr1
GO-CAM causal activity model. Organism: Mus musculus.
Rationale: Puffing GABA on retinal Bipolar cell (RBC) terminals evoke GABAC currents (isolated by applying SR95531) in the RBC soma, measured in WC voltage clamp. 19/02/2021 Dnyanada: The term "...regulation of presynaptic membrane potential" was chosen on the basis of the localisation of GABAC receptors in the presynaptic RBC terminals (SynGO ID: 2492).. Experimental description: Several transgenic mouse lines were used in this study. In the GAD67-GFP (G42) line, the GAD67 promoter drives GFP expression in a fraction of GABAergic amacrine cells (Chattopadhyaya et al., 2004). In the grm6- tdtomato mouse line, the red fluorescent protein tdtomato is expressed specif- ically by ON-bipolar cells under the mGluR6 promoter (Kerschensteiner et al., 2009). In GAD1/lox/lox mice (Chattopadhyaya et al., 2007), exon 2 of GAD1, the gene encoding GAD67 (Bu et al., 1992), is flanked by loxP sites. To obtain retina-specific excision of exon 2, this line was bred to the a-Cre line, in which Cre-recombinase expression is regulated by the alpha enhancer of the Pax6 promoter (Marquardt et al., 2001). The excision of exon 2 in cells expressing Cre-recombinase results in a frameshift mutation of GAD1 (Chattopadhyaya et al., 2007). We refer to this double transgenic line as GAD1KO. To abolish glutamatergic transmission in RBCs, we used grm6-TeNT transgenic in which the light chain of tetanus toxin is expressed specifically in ON-bipolar cells (Kerschensteiner et al., 2009). To eliminate GABAC receptors from the retina, the gene encoding GABACr1 subunit was inactivated (McCall et al., 2002); we refer to these mice as GABACKO
Gene products: Gabrr1

Annotated activities:
1. ligand-gated monoatomic ion channel activity involved in regulation of presynaptic membrane potential, enabled by Gabrr1 [patch-clamp recording, pharmacological assay: PMID 23583111]
   occurs in: glutamatergic synapse (part of retina) [PMID 23583111]